Pathway figure: Prediction of Lysine biosynthesis pathways according to the metabolic annotation of P
Paper: Genome-wide sequencing and metabolic annotation of Pythium irregulare CBS 494.86: understanding Eicosapentaenoic acid production. Bruna S. Fernandes, et al. BMC Biotechnol. 2019;19:41. PMC6598237, F5
Possible Homo sapiens genes, matched automatically to the figure's text: RPL23, DAP, SCGB1D4

Caption: Prediction of Lysine biosynthesis pathways according to the metabolic annotation of P. irregulare CBS 494.86. Detailed legend: Diaminopimelate (DAP) possible Lysine biosynthesis pathways with EC numbers provided in the metabolic annotation of P. irregulare and Alphaaminoadipate (AAA) pathway available for S. cerevisiae [, ]. In the DAP pathway enzymes 15 and 16 was not confirmed by the current annotation
